# two-component system, OmpR family, osmolarity sensor histidine kinase EnvZ
KEGG ortholog K07638
Symbol: envZ
EC: 2.7.13.3

Pathways
Two-component system (map02020)
Biofilm formation - Escherichia coli (map02026)

Functional classification
KEGG Orthology (KO) > Brite Hierarchies > Protein families: metabolism > Protein kinases
KEGG Orthology (KO) > Brite Hierarchies > Protein families: signaling and cellular processes > Two-component system
Enzymes > 2. Transferases > 2.7  Transferring phosphorus-containing groups > 2.7.13  Protein-histidine kinases > 2.7.13.3  histidine kinase
Protein kinases > Histidine kinases > OmpR family
Two-component system > OmpR family > EnvZ-OmpR (osmotic stress response)

Genes in model organisms
Escherichia coli K-12 MG1655: envZ
Pseudomonas aeruginosa PAO1: amgS

Cross-references
COG: COG0642
GO: 0000155

References
Siryaporn A and Goulian M. Cross-talk suppression between the CpxA-CpxR and EnvZ-OmpR two-component systems in E. coli. Mol Microbiol 70:494-506 (2008) doi:10.1111/j.1365-2958.2008.06426.x
